Ambenonium Chloride
Homo sapiens, Comparative Toxicogenomics Database, MeSH D000549

Ambenonium Chloride results in decreased activity of protein:
- ACHE (PMID 33844597)
